Psmd3: innate immunity interactions
Curated in InnateDB. Organism: Mus musculus.

Stat4 interacts with Psmd3 (transcriptional regulation; Psmd3 dna). chromatin immunoprecipitation array, CD4-positive helper T cell, PMID 19710469
Zfp322a interacts with Psmd3 (physical association; Psmd3 dna). chromatin immunoprecipitation array, embryonic stem cell line, PMID 24550733